MNXR150510: R09157

Reaction: 4 H(+) + oxalate + 3 chloride = trichloroacetate + 2 H2O
Mass and charge balanced.
EC numbers: 3.8.1.-

The same reaction in each source database:
- KEGG R09157: Trichloroacetate + 2 H2O <=> Oxalate + 3 Hydrochloric acid
- ModelSEED rxn16019 (R09157): 2 H2O + Trichloroacetate = 4 H+ + 3 Cl- + Oxalate
